# Psychosis, Brief Reactive
Organism: Homo sapiens
Source: DisGeNet, disease

Members (14):
1. AVP, BDNF, CPLX1, CPLX2, DRD5, GRIN1, HTR1B, HTR2A, NR3C1, NTRK1, PVALB, RBM12, SELENBP1, SNAP25